Rmnd1 (MGI:MGI:1913334)
Organism: Mus musculus
Type: Gene Ontology causal activity model

Annotated activities:
- Rmnd1 has no recorded molecular function [GO_REF:0000015]
Other statements:
- Rmnd1 (located in mitochondrion) [PMID 18614015]